A compound

## Properties
  Formula: C10H14O2
  Exact mass: 166.0994
  Mol weight: 166.22

## Reactions
  this compound + Reduced FMN + Oxygen <=> (-)-5-Oxo-1,2-campholide + FMN + H2O (R12149, EC 1.14.14.155)
  (-)-3-exo-Hydroxycamphor + NAD+ <=> this compound + NADH + H+ (R13093, EC 1.1.1.327)

## Pathways
  Pinene, camphor and geraniol degradation (map00907)
  Microbial metabolism in diverse environments (map01120)

## Classification
  Lipids > PR  Prenol lipids > PR01 Isoprenoids > PR0102 C10 isoprenoids (monoterpenes) > PR010212 Bicyclic monoterpenoids

Name of this compound: (-)-Bornane-2,5-dione
KEGG compound C21929
Also called: (1S)-Bornane-2,5-dione; 3,6-Diketocamphane; (1S,4S)-1,7,7-Trimethylbicyclo[2.2.1]heptane-2,5-dione

## Cross-references
  PubChem: 376218962
